A human disease entry

Genes:
  ERBB2 (amplification) (erb-b2 receptor tyrosine kinase 2)
  PTEN (mutation, deletions, methylation) (phosphatase and tensin homolog)
  MLH1 (mutation, methylation) (mutL homolog 1)
  KRAS (KRAS proto-oncogene, GTPase)
  CTNNB1 (catenin beta 1)
  TP53 (tumor protein p53)
  MSH3 (mutS homolog 3)
  CDH1 (cadherin 1)

Networks:
  this disease (nt06271)
  WNT signaling (nt06505)
  Cadherin signaling (nt06549)

Drugs:
  Medroxyprogesterone acetate
  Lenvatinib mesylate
  Pembrolizumab (MSI-H or dMMR)
  Pembrolizumab and berahyaluronidase alfa (MSI-H or dMMR)
  Dostarlimab

The disease described above: Endometrial cancer
KEGG disease H00026
Category: Cancer

Endometrial cancer (EC) is the most common gynaecological malignancy and the fourth most common malignancy in women in the developed world after breast, colorectal and lung cancer. Two types of endometrial carcinoma are distinguished with respect to biology and clinical course. Type-I carcinoma is related to hyperestrogenism by association with endometrial hyperplasia, frequent expression of estrogen and progesterone receptors and younger age, whereas type-II carcinoma is unrelated to estrogen, associated with atrophic endometrium, frequent lack of estrogen and progesterone receptors and older age. The morphologic differences in these cancers are mirrored in their molecular genetic profile with type I showing defects in DNA-mismatch repair and mutations in PTEN, K-ras, and beta-catenin, and type II showing aneuploidy, p53 mutations, and her2/neu amplification.

Disease pathway maps:
  Endometrial cancer (hsa05213)

Classification:
  Human diseases in ICD-11 classification > 02 Neoplasms > Malignant neoplasms, except primary neoplasms of lymphoid, haematopoietic, central nervous system or related tissues > Malignant neoplasms, stated or presumed to be primary, of specified sites, except of lymphoid, haematopoietic, central nervous system or related tissues > Malignant neoplasms of female genital organs > 2C76  Malignant neoplasms of corpus uteri
  Pathway-based classification of diseases > Signal transduction > nt06526  MAPK signaling
  Pathway-based classification of diseases > Signal transduction > nt06505  WNT signaling
  Pathway-based classification of diseases > Cellular processes > nt06549  Cadherin signaling
  Cancer-associated carbohydrates [br08441.html]

Cross-references:
  ICD-11: 2C76
  MeSH: D016889
  OMIM: 608089

References:
  Hecht JL and Mutter GL. Molecular and pathologic aspects of endometrial carcinogenesis. J Clin Oncol 24:4783-91 (2006) PMID:17028294 [gene, tumor type]
  Ryan AJ et al. Endometrial cancer. Cell Tissue Res 322:53-61 (2005) PMID:15947972 [tumor type]
  Salvesen HB and Akslen LA. Molecular pathogenesis and prognostic factors in endometrial carcinoma. APMIS 110:673-89 (2002) doi:10.1034/j.1600-0463.2002.1101001.x
  Shiozawa T and Konishi I. Early endometrial carcinoma: clinicopathology, hormonal aspects, molecular genetics, diagnosis, and treatment. Int J Clin Oncol 11:13-21 (2006) doi:10.1007/s10147-005-0546-1
  Risinger JI et al. Mutation of MSH3 in endometrial cancer and evidence for its functional role in heteroduplex repair. Nat Genet 14:102-5 (1996) PMID:8782829 [MSH3]
  Risinger JI et al. Mutations of the E-cadherin gene in human gynecologic cancers. Nat Genet 7:98-102 (1994) PMID:8075649 [CDH1]
